cell cycle progression protein 1
KEGG ortholog K28115
Symbol: CCPG1

[Functional classification]
- KEGG Orthology (KO) > Brite Hierarchies > Protein families: genetic information processing > Membrane trafficking
- Membrane trafficking > Autophagy > ER-phagy > ER-phagy recepters

[Genes in model organisms]
- Homo sapiens (human): CCPG1
- Mus musculus (house mouse): Ccpg1
- Rattus norvegicus (rat): Ccpg1
- Danio rerio (zebrafish): ccpg1

[References]
- Smith MD et al. CCPG1 Is a Non-canonical Autophagy Cargo Receptor Essential for ER-Phagy and Pancreatic ER Proteostasis. Dev Cell 44:217-232.e11 (2018) PMID:29290589
